Caption: Force-triggered signal transduction pathways driving biofilm formation and maturation. (A) In Bacillus subtilis, restricted flagellar movement from surface activates the DegS-DegU two-component system, inducing biofilm genes such as bsIA. (B) P. aeruginosa explores surfaces using type IV pili (T4P). Successful T4P retraction generates a mechanical signal that increases intracellular cAMP, enhancing twitching motility. When the pilus encounters PsI trails deposited by preceding cells, the adhesin CdrA binds to PsI and resists retraction. This frustration in retraction increases c-di-GMP levels, driving transition toward stable adhesion and biofilm formation. (C) In P. aeruginosa , surface contact sensed by WspA activates the Wsp pathway, leading to WspR activation, which synthesizes c-di-GMP. Elevated c-di-GMP induces genes for extracellular polysaccharides (Pel, PsI, Alginate), producing a structurally robust matrix that supports stable microcolony formation and biofilm maturation. Created in BioRender. Cabo, M. (2025) https://BioRender.com/8vokrxt
Paper: Cell Adhesion and Biofilm Development via Force-Sensitive
Mechanisms: A Perspective. Md Adnan Karim, et al. ACS Biomater Sci Eng. 2025 Dec 24;12(1). PMC12801189, F3
Pathway figure: Force-triggered signal transduction pathways driving biofilm formation and maturation
